trans-lycopene (cpd29956) in ModelSEED biochemistry

Formed in:
- trans-lycopene [inside] <=> trans-lycopene [outside] (rxn32472)
- 7,9,7',9'-Tetra-cis-lycopene <=> trans-lycopene (rxn33548)
Consumed in:
- trans-lycopene <=> gamma-Carotene (rxn32532, EC 5.5.1.-)